Itga9-Itgb1-Adam2 complex
Organism: Mammalia
Source: CORUM 5.0

Subunits:
Adam2
ITGA9
ITGB1